apoc2 (ZFIN:ZDB-GENE-030131-2168)
Organism: Danio rerio
Type: Gene Ontology causal activity model

Annotated activities:
- apoc2 acts causally upstream of or within lipoprotein catabolic process [mutant phenotype: PMID 22581286]
- apoc2 acts causally upstream of or within lipoprotein transport [sequence similarity: GO_REF:0000024]